Reaction: NADP(+) (MNXM5) + Zeinoxanthin (MNXM739742) + H2O (WATER) = Alpha-Carotene (MNXM731661) + O2 (MNXM735438) + NADPH (MNXM738702)
Not balanced or not checked.
Compounds:
- NADP(+) (MNXM5; chebi:58349), C21H25N7O17P3, charge -3, SMILES NC(=O)C1=CC=C[N+]([C@@H]2O[C@H](COP(=O)([O-])OP(=O)([O-])OC[C@H]3O[C@@H](N4C=NC5=C4N=CN=C5N)[C@H](OP(=O)([O-])[O-])[C@@H]3O)[C@@H](O)[C@H]2O)=C1
- Zeinoxanthin (MNXM739742; biggM:zxan)
- H2O (WATER; mnx:WATER), H2O, charge 0, SMILES [H]O[H]
- Alpha-Carotene (MNXM731661; biggM:acaro)
- O2 (MNXM735438; chebi:15379), O2, charge 0, SMILES O=O
- NADPH (MNXM738702; chebi:57783), C21H26N7O17P3, charge -4, SMILES NC(=O)C1=CN([C@@H]2O[C@H](COP(=O)([O-])OP(=O)([O-])OC[C@H]3O[C@@H](N4C=NC5=C4N=CN=C5N)[C@H](OP(=O)([O-])[O-])[C@@H]3O)[C@@H](O)[C@H]2O)C=CC1

The same reaction in each source database:
- BiGG: H2O H2O + Nicotinamide adenine dinucleotide phosphate + Zeinoxanthin = H+ + O2 O2 + Alpha-Carotene + Nicotinamide adenine dinucleotide phosphate - reduced

Names: Alpha-carotene hydroxylase (zeinoxanthin forming)
EC numbers: 1.14.99
Source identifiers: BiGG CHYA1
MetaNetX MNXR151661
